Gnat2. Gnat1 mouse PMID:30111842
Organism: Mus musculus
Type: Gene Ontology causal activity model

Activities:
1. activity of Gnat1 [genetic interaction: PMID 30111842]
   is causally upstream of or within neural tissue regeneration [genetic interaction: PMID 30111842]

2. activity of Gnat2 [genetic interaction: PMID 30111842]
   is causally upstream of or within neural tissue regeneration [genetic interaction: PMID 30111842]

3. activity of Gnat2 [genetic interaction: PMID 30111842]
   is causally upstream of or within visual perception [genetic interaction: PMID 30111842]

4. activity of Gnat1 [genetic interaction: PMID 30111842]
   is causally upstream of or within visual perception [genetic interaction: PMID 30111842]

Gene products: Gnat1, Gnat2